P2RY14: pathway-derived functional interactions
Reactome functional interaction network. Organism: Homo sapiens.

P2RY14 is functionally linked, without direction, to [same complex, shared input] GNAI1, GNAI2, GNAI3, GNAT3, GNB1, GNG2.
P2RY14 is inhibited by (-) [inhibition] GPSM1, GPSM3.